Drug: Epinastine (INN)
KEGG drug D07900
Also called: Purivist (TN)

[Properties]
- Formula: C16H15N3
- Exact mass: 249.1266
- Mol weight: 249.31

[Efficacy]
- Antiallergic, H1 receptor antagonist

[Targets]
- HRH1

[Pathways of the targets]
- Neuroactive ligand-receptor interaction (hsa04080)
- Inflammatory mediator regulation of TRP channels (hsa04750)

[Interactions]
- Drug interaction

[Class]
- Anti-allergic agent
- DG01557  Histamine receptor antagonist
- DG01482  Histamine receptor H1 antagonist

[Classification]
- Anatomical Therapeutic Chemical (ATC) classification > R RESPIRATORY SYSTEM > R06 ANTIHISTAMINES FOR SYSTEMIC USE > R06A ANTIHISTAMINES FOR SYSTEMIC USE > R06AX Other antihistamines for systemic use > R06AX24 Epinastine
- Anatomical Therapeutic Chemical (ATC) classification > S SENSORY ORGANS > S01 OPHTHALMOLOGICALS > S01G DECONGESTANTS AND ANTIALLERGICS > S01GX Other antiallergics > S01GX10 Epinastine
- Risk category of Japanese OTC drugs > Second-class OTC drugs > Inorganic and organic chemicals > Epinastine
- Drug groups > Anti-allergic agent > DG01557  Histamine receptor antagonist > DG01482  Histamine receptor H1 antagonist > DG01116  Epinastine
- Target-based classification of drugs > G Protein-coupled receptors > Rhodopsin family > Histamine > HRH1

[Comment]
- ATC code: R06AX24 S01GX10
- Chemical structure group: DG01116
- Product (DG01116): D01713<JP/US>

[Cross-references]
- CAS: 80012-43-7
- PubChem: 96024596
- LigandBox: D07900
- NIKKAJI: J22.791I
